trans-3-methylglutaconyl-CoA(5-) (Homo sapiens): relations recorded in Recon X
Pathway Commons derived these pairs by rule from the database's reactions. Any PMIDs belong to those reactions, and may not test the pair.

trans-3-methylglutaconyl-CoA(5-) is produced from (3S)-3-hydroxy-3-methylglutaryl-CoA [PMID 3082934, 12434311]; 3-methylbut-2-enoyl-CoA(4-) [PMID 11181649, 11406611]; hydrogencarbonate [PMID 11181649, 11406611].
trans-3-methylglutaconyl-CoA(5-) is used to produce (3S)-3-hydroxy-3-methylglutaryl-CoA [PMID 3082934, 12434311]; 3-methylbut-2-enoyl-CoA(4-) [PMID 11181649, 11406611]; ATP(4-) [PMID 11181649, 11406611]; hydrogencarbonate [PMID 11181649, 11406611].
trans-3-methylglutaconyl-CoA(5-) reacts with ADP [PMID 11181649, 11406611]; hydrogenphosphate [PMID 11181649, 11406611].